Curated chemical-gene interactions, Comparative Toxicogenomics Database
Organism: Rattus norvegicus

Effects on cell and tissue processes:
- [methylmercuric chloride affects carbohydrate metabolic process] which results in increased abundance of the compound, in Feces (PMID 31918252)
- [[Selenium deficiency co-treated with T-2 Toxin] affects carbohydrate metabolic process] which results in increased abundance of the compound, in Heart (PMID 38796086)
- [Acetaminophen affects cellular metabolic process] which results in increased secretion of the compound, in Kidney Tubules, Proximal, Epithelial Cells (PMID 33387578)

Compound: Maltose (MeSH D008320)
